CHRNE: pathway-derived functional interactions
Reactome functional interaction network. Organism: Homo sapiens.

CHRNE is acted on by [expression control] ETS2.
CHRNE is functionally linked, without direction, to [same complex] CHRNA3, CHRNB4.